Pathway figure: Reconstruction of metabolism in peppermint s
Paper: Bioenergetics of Monoterpenoid Essential Oil Biosynthesis in Nonphotosynthetic Glandular Trichomes. Sean R. Johnson, et al. Plant Physiol. 2017 Oct;175(2):681-695. PMC5619891, Figure 1

Caption: Reconstruction of metabolism in peppermint s. A, Leaf surfaces contain abundant s. Eight secretory cells (gray shading), arranged in a disc, are responsible for the biosynthesis of monoterpenoid essential oils, which are then secreted into a preformed cavity. The major pathways operating in peppermint s, based on transcriptomic and metabolomic data, are depicted. PPP, Pentose phosphate pathway; TCA, tricarboxylic acid cycle. B, Monoterpenes, sesquiterpenes, and polymethoxylated flavones are the most significant biomass outputs of s at secretory stage, and the values in this table were the basis for flux balance analysis, using the menpiGT_2015 metabolic reconstruction, to determine the distribution of carbon flow through the network of reactions.
